Organism: Lactococcus lactis subsp. cremoris (Streptococcus cremoris)

Sub-pathway: AMP from ADP
Step 1 of 1: Adenylate kinase, gene adk, UniProt P27143, EC 2.7.4.3
  AMP + ATP = 2 ADP [RHEA:12973]
  Location: Cytoplasm
  Function: Catalyzes the reversible transfer of the terminal phosphate group between ATP and AMP. Plays an important role in cellular energy homeostasis and in adenine nucleotide metabolism.
  Evidence for the pathway: by sequence model

Pathway: AMP biosynthesis via salvage pathway (purine metabolism) in Lactococcus lactis subsp. cremoris (Streptococcus cremoris).
